# TCF7 (transcription factor 7)

Organism: Homo sapiens
Source: OmniPath curated transcription factor targets

Targets, with the resources that list them (6):
- FOXA3 (forkhead box A3): KEGG
- BIRC5 (baculoviral IAP repeat containing 5): CollecTRI, DoRothEA, KEGG, KEGG-MEDICUS, TFactS; PMID 11517919, 16288908, 17005722
- MYC (MYC proto-oncogene, bHLH transcription factor): KEGG-MEDICUS
- CCND1 (cyclin D1): CollecTRI, DoRothEA, JASPAR, KEGG, KEGG-MEDICUS, NTNU.Curated; PMID 12951064
- SNAI2 (snail family transcriptional repressor 2): CollecTRI, DoRothEA, KEGG, TRRUST; PMID 20128911
- HNF4G (hepatocyte nuclear factor 4 gamma): KEGG
